MNXR153274: Chromate transport out via proton antiport

Reaction: PMF (MNXM01) [side 1] + chromate (MNXM736620) [side 2] = PMF (MNXM01) [side 2] + chromate (MNXM736620) [side 1]
Mass and charge balanced. Transport between compartments.
Compounds:
- PMF (MNXM01; mnx:PMF), H, charge 1, SMILES [H+]
- chromate (MNXM736620; chebi:35404), CrO4, charge -2, SMILES O=[Cr](=O)([O-])[O-]

The same reaction in each source database:
- BiGG CRO4t3 (Chromate transport out via proton antiport): H+ [cytosol] + Chromate [extracellular] = H+ [extracellular] + Chromate [cytosol]
- BiGG CRO4t3pp (Chromate transport out via proton antiport (cytoplasm to periplasm)): H+ [cytosol] + Chromate [periplasm] = H+ [periplasm] + Chromate [cytosol]
- MetaCyc TRANS-RXN-460: chromate [inside] + H+ [outside] => chromate [outside] + H+ [inside]
